REXO1L2P (Homo sapiens): relations recorded in Comparative Toxicogenomics Database

REXO1L2P is affected by Resveratrol [PMID 23557933]; benzo[a]pyrene [PMID 27901495]; cadmium atom [PMID 24376830]; methylisothiazolinone [PMID 31629900].